# Kedarcidin 2-hydroxynaphthoate moiety biosynthesis, malonyl-CoA => 3,6,8-trihydroxy-2-naphthoate => 3-hydroxy-7,8-dimethoxy-6-isopropoxy-2-naphthoyl-CoA
KEGG module M00831
Class: Pathway modules > Biosynthesis of terpenoids and polyketides > Enediyne biosynthesis

## Reaction steps
(1) 3,6,8-Trihydroxy-2-naphthoate => 3,6,7,8-Tetrahydroxy-2-naphthoate. 3,6,8-Trihydroxy-2-naphthoate + Reduced acceptor + Oxygen <=> 3,6,7,8-Tetrahydroxy-2-naphthoate + Acceptor + H2O (R11387, EC 1.14.-.-); catalysed by cytochrome P450 monooxygenase (kedN3, K21222).
(2) 3,6,7,8-Tetrahydroxy-2-naphthoate => 3-Hydroxy-6,7,8-trimethoxy-2-naphthoate. 3,6,7,8-Tetrahydroxy-2-naphthoate <=> 3-Hydroxy-6,7,8-trimethoxy-2-naphthoate (R11388, EC 2.1.1.-); catalysed by O-methyltransferase (kedN1, K21223).
(3) 3-Hydroxy-6,7,8-trimethoxy-2-naphthoate => 3-Hydroxy-7,8-dimethoxy-6-isopropoxy-2-naphthoate. 3-Hydroxy-6,7,8-trimethoxy-2-naphthoate <=> 3-Hydroxy-7,8-dimethoxy-6-isopropoxy-2-naphthoate (R11389); catalysed by radical SAM C-methyltransferase (kedN5, K21224).
(4) 3-Hydroxy-7,8-dimethoxy-6-isopropoxy-2-naphthoate => 3-Hydroxy-7,8-dimethoxy-6-isopropoxy-2-naphthoyl-CoA. 3-Hydroxy-7,8-dimethoxy-6-isopropoxy-2-naphthoate + CoA <=> 3-Hydroxy-7,8-dimethoxy-6-isopropoxy-2-naphthoyl-CoA (R11390); catalysed by acyl-CoA synthetase (kedN2, K21225).

## Required orthologs, block by block
(1) iterative type I polyketide synthase KedU38 (kedU38, K21221)
(2) cytochrome P450 monooxygenase (kedN3, K21222)
(3) O-methyltransferase (kedN1, K21223)
(4) radical SAM C-methyltransferase (kedN5, K21224)
(5) acyl-CoA synthetase (kedN2, K21225)

## Logical definition
K21221 K21222 K21223 K21224 K21225

## Pathways
Biosynthesis of enediyne antibiotics (map01059)
Metabolic pathways (map01100)
Biosynthesis of secondary metabolites (map01110)

## References
Lohman JR et al. Cloning and sequencing of the kedarcidin biosynthetic gene cluster from Streptoalloteichus sp. ATCC 53650 revealing new insights into biosynthesis of the enediyne family of antitumor antibiotics. Mol Biosyst 9:478-91 (2013) doi:10.1039/c3mb25523a
